FunBGCs: further characterised fungal biosynthetic gene clusters

- allantofuranone (FBGC00804): Allantophomopsis lycopodina IBWF58B-05A; core enzymes NRPS-like; PMID 40247749; doi:10.1021/acs.jnatprod.5c00197
- orcinol (FBGC00810): Cladonia uncialis subsp. uncialis; core enzymes NR-PKS; doi:10.1016/j.engmic.2025.100211
- chrysogine (FBGC00818): Colletotrichum spinosum CBS 515.97; core enzymes NRPS; PMID 40812239; doi:10.1002/cbdv.202501247
- luteolactone A (FBGC00841): Aspergillus luteorubrus MST-FP2246; core enzymes NR-PKS, NRPS-like; doi:10.1080/21501203.2026.2613528
- dihydrocanadensolide (FBGC00842): Aspergillus luteorubrus MST-FP2246; core enzymes none; doi:10.1080/21501203.2026.2613528
- hirsutene derivative (FBGC00851): Gloeostereum incarnatum CCMJ2665; core enzymes TC (Class1); PMID 41693655; doi:10.1021/acssynbio.5c00669
- sterpurene (FBGC00852): Flammulina velutipes KACC42780; core enzymes TC (Class1); PMID 41693655; doi:10.1021/acssynbio.5c00669
- sinuxylamide B (FBGC00869): Nemania serpens CBS 679.86; core enzymes PT (DMATS); PMID 42244660; doi:10.64898/2026.05.26.727785
- multicolosic acid (FBGC00878): Penicillium sclerotiorum; core enzymes NR-PKS, HR-PKS; PMID 39227380; doi:10.1038/s41467-024-52101-2
- N-formylloline (FBGC00882): Epichloe festucae; core enzymes none; PMID 24374065; doi:10.1016/j.phytochem.2013.11.015
- tryptopine A (FBGC00883): Beauveria bassiana ARSEF 2860; core enzymes none; PMID 39592078; doi:10.1016/j.jare.2024.11.029
- CP-H (FBGC00891): Dichotomopilus indicus NBRC 31365; core enzymes NR-PKS, PT (DMATS); PMID 42565710; doi:10.1021/acs.orglett.6c02794